Polyunsaturated fatty acid biosynthesis in Oryza sativa subsp. indica (Rice)

Class: Lipid metabolism

Member: Allene oxide cyclase, chloroplastic, gene AOC, UniProt A2XID3, EC 5.3.99.6
  (9Z,13S,15Z)-12,13-epoxyoctadeca-9,11,15-trienoate = (9S,13S,15Z)-12-oxophyto-10,15-dienoate [RHEA:22592]
  Location: Plastid, chloroplast
  Function: Involved in the production of 12-oxo-phytodienoic acid (OPDA), a precursor of jasmonic acid (JA). Required for the production of JA in response to wounding. Necessary for flower and coleoptile development regulation by light, including blue (BL), red (RL) and far red (FR) lights. Involved in the auxin-mediated signaling pathway leading to growth stimulation. Essential for photodestruction of phyA upon activation by RL and FR. Implicated in responses to salt stress (NaCl).
  Function: Confers resistance to incompatible strains of the blast fungus Magnaporthe grisea, jasmonic acid (JA) thus playing a significant role in the resistance to fungal infection. Implicated in riboflavin-induced resistance to the sheath blight Rhizoctonia solani. Required for Pseudomonas fluorescens-mediated JA-dependent induced systemic resistance (ISR). Confers some resistance, independently of the JA pathway but probably via OPDA accumulation, to brown planthopper (BPH, Nilaparvata lugens), a destructive, monophagous, piercing-sucking insect, mainly by reducing its feeding activity and survival rate. Triggers resistance to the chewing insect striped stem borer (SSB) Chilo suppressalis, to the root hemiparasite witchweed Striga hermonthica, and to the root feeder insect rice water weevil Lissorhoptrus oryzophilus, in a JA-dependent manner, by attenuating both the growth mass and growth rate of caterpillars.
  Evidence for the pathway: curator inference
